Intracellular signaling pathways in the epicardium regulate the molecular response to cardiac injury
Epicardial cell activation as a paradigm shift in cardiac repair and regeneration. Roberto Vanni, et al. Stem Cells Transl Med. 2026 Feb;15(2). PMC12907021, F2

Intracellular signaling pathways in the epicardium regulate the molecular response to cardiac injury. After myocardial injury, the epicardium regulates the communication with the myocardium by secreting a broad array of signaling molecules, including Retinoic Acid (RA), Fibroblast Growth Factors (FGFs), Hedgehog, Thymosin β4, Notch, Hippo-Yes-associated protein/transcriptional coactivator with PDZ-binding motif (YAP/TAZ), Neuregulin, Wnt/β-catenin, Platelet-Derived Growth Factor (PDGF), and Transforming Growth Factor-β (TGF-β). These ligands bind to their specific receptors on the epicardial cell membrane and initiate intracellular cascades that ultimately converge in the nucleus to regulate gene expression. RA signaling regulates epicardial gene expression through nuclear retinoic acid receptors (RAR) and retinoid X receptors (RXR), controlling the transcription of key developmental genes and promoting the expression of FGFs, which in turn enhance cell survival, proliferation, and differentiation. Different fibroblast growth factor (FGF) family members activate the RAS/mitogen-activated protein kinase (MAPK), phospholipase C gamma (PLCγ)/nuclear factor of activated T cells (NFAT), and phosphoinositide 3-kinase (PI3K)/protein kinase B (AKT) pathways, which in turn regulate the transcription factors proto-oncogene (FOS), NFAT, forkhead box O (FOXO), respectively, thereby supporting myocardial growth and angiogenesis. Hedgehog signaling is activated through the Patched–Smoothened receptor complex. This results in the modulation of cyclic adenosine monophosphate (cAMP) levels, ultimately leading to the inhibition of protein kinase A (PKA)-mediated phosphorylation of GLI transcription factors. This allows full-length GLI activators to accumulate and translocate into the nucleus, where they contribute to coronary vasculature development and epicardial progenitor behavior. Thymosin β4 facilitates embryonic-like epicardial programs involved in neovascularization through activation of protein kinase C (PKC). This has been shown to initiate epicardial cell migration and activation of embryonic gene expression programs, including the re-expression of developmental transcription factors like Wilms’ tumor 1 (WT1). Notch signaling, triggered by ligand-receptor interactions, leads to the cleavage and nuclear translocation of the Notch intracellular domain (NICD), which combines with co-factors like mastermind-like protein (MAML) and CBF1/suppressor of hairless/Lag1 (CSL) to regulate genes involved in cell fate determination and inflammatory control. In parallel, the Hippo pathway controls the transcriptional co-activators YAP and TAZ, which are released upon inactivation of upstream kinases such as Mammalian STE20-like protein kinase 1 and 2 (MST1/2) and Large Tumor Suppressor Kinase 1 and 2 (LATS1/2). YAP/TAZ then translocate into the nucleus, together with TEA domain family member 1 (TEAD1), to promote genes involved in cell proliferation, regeneration, and vascular development. Neuregulin signaling, through epidermal growth factor (ERBB) receptors, activates the PI3K/AKT and extracellular signal-regulated kinase (ERK1/2 MAPK) pathways, supporting cardiomyocyte proliferation and survival. Wnt/β-catenin signaling, through the recruitment and activation of the intracellular scaffold protein Dishevelled (Dvl), stabilizes β-catenin by preventing its degradation via the glycogen synthase kinase 3 beta (GSK-3β), casein kinase 1 alpha (CK1α), adenomatous polyposis coli (APC), and AXIN complex. Stabilized β-catenin accumulates in the cytoplasm and translocates to the nucleus, where it binds T-cell factor/lymphoid enhancer-binding factor (TCF/LEF) transcription factors and coactivators like CREB-binding protein (CBP), modulating genes that drive epithelial-to-mesenchymal transition (EMT), fibroblast activation, and myocardial repair. PDGF signaling, through PI3K, PKC, and nuclear factor kappa B (NF-κB), stimulates EMT, vascular maturation, and matrix remodeling, whereas TGF-β plays a central role in inducing EMT via small mother against decapentaplegic 2/3 and 4 (Smad2/3/4)-mediated transcriptional regulation, facilitating the transformation of epicardial cells into mesenchymal derivatives. These epicardial responses are known to directly influence underlying cardiomyocytes and vascular cells in the myocardium through epicardial expression of target genes, leading to the secretion of growth factors, cytokines, and morphogens that diffuse into the myocardium and modulate cardiomyocyte proliferation, survival, angiogenesis, and inflammation. This dynamic interface regulates myocardial healing through a coordinated transcriptional and paracrine response. Created in https://BioRender.com

Candidate Homo sapiens genes, from OCR of the figure and alias matching: FGF1, MST1, LATS1, APC, SMAD4, SMAD3, SMAD2, CTNNB1, FOS, TEAD1, WT1
